3,4,6-trichlorocatechol degradation

Source: MetaCyc pathway diagram

Identifier: PWY-6094

Processes:
1. 3,4,6-trichlorocatechol + O2 => H+ + 2,3,5-trichloro-cis,cis-muconate
   catalysed by: TcbC
2. H+ + 2,3,5-trichloro-cis,cis-muconate => 2-chloro-2-(2,4-dichloro-5-oxofuran-2-yl)acetate
   catalysed by: TcbD
3. 2-chloro-2-(2,4-dichloro-5-oxofuran-2-yl)acetate => chloride + H+ + 2,5-dichloro-trans-dienelactone
4. H2O + 2,5-dichloro-trans-dienelactone => 2,5-dichloromaleylacetate + H+
   catalysed by: TcbE
5. H+ + 2,5-dichloromaleylacetate + NAD(P)H => 2,5-dichloro-3-oxoadipate + NAD(P)+
   catalysed by: TcbF
6. 2,5-dichloro-3-oxoadipate => H+ + 5-chloromaleylacetate + chloride
7. 5-chloromaleylacetate + NAD(P)H + H+ => 5-chloro-3-oxoadipate + NAD(P)+
   catalysed by: TcbF
8. 5-chloro-3-oxoadipate => H+ + 2-maleylacetate + chloride
9. H+ + 2-maleylacetate + NAD(P)H => NAD(P)+ + 3-oxoadipate
   catalysed by: maleylacetate reductase; PcpE; ClcE; TftE; MacA; TcbF; TcpD; LinF; maleylacetate reductase 1; PnpE
